L-sulfolactyl phosphate (cpd15907) in ModelSEED biochemistry

formula C3H3O9PS, charge -4, mass 246.0

BiGG slp__L

Formed in:
- Phosphoenolpyruvate + Sulfite <=> L-sulfolactyl phosphate (rxn10593)
Consumed in:
- H2O + L-sulfolactyl phosphate <=> Phosphate + L-sulfolactate (rxn10592)